Pathway: flavonoid biosynthesis
Organism: Zea mays (Maize)

Class: Secondary metabolite biosynthesis

Member: Chalcone synthase C2, gene C2, UniProt P24825, EC 2.3.1.74
  (E)-4-coumaroyl-CoA + 3 malonyl-CoA + 3 H(+) = 2',4,4',6'-tetrahydroxychalcone + 3 CO2 + 4 CoA [RHEA:11128]
Member: Chalcone--flavanone isomerase, gene CHI, UniProt Q08704, EC 5.5.1.6
  a chalcone = a flavanone.
  Function: Catalyzes the intramolecular cyclization of bicyclic chalcones into tricyclic (S)-flavanones. Responsible for the isomerization of 4,2',4',6'-tetrahydroxychalcone (also termed chalcone) into naringenin (By similarity).
Member: Chalcone synthase WHP1, gene WHP1, UniProt P24824, EC 2.3.1.74
  (E)-4-coumaroyl-CoA + 3 malonyl-CoA + 3 H(+) = 2',4,4',6'-tetrahydroxychalcone + 3 CO2 + 4 CoA [RHEA:11128]
